The Brucella-Rhizobium Porin (BRP) Family (TC 1.B.4)

Transporter Classification Database family. Class 1: Channels/Pores; subclass 1.B: β-Barrel Porins. Superfamily: Outer Membrane Pore-forming Protein I (OMPP-I) Superfamily.

The porin proteins in the BRP family are found in the Agrobacterium, Bartonella, Brucella, Mesorhizobium and Rhizobium genuses and are likely to be found in other closely related genera. Brucella species have two homologous outer membrane porins, Omp2a and Omp2b, encoded by two closely linked genes oriented in oppostie directions. Omp2 proteins exist in many size variants due to multiple gene conversions between the two homologous genes that lead to chimeric proteins. These variants show different permeability to sugars as well as different ion conductivities (Paquet et al. 2001). This family is also called the Omp2 family in SwissProt.